Compound: Dezocine
KEGG compound C08010

[Properties]
- Formula: C16H23NO
- Exact mass: 245.1780
- Mol weight: 245.36

[Comment]
- Same as: D00838

[Cross-references]
- CAS: 53648-55-8
- PubChem: 10210
- ChEBI: 4474
- J-GLOBAL: J10.888J
